purine deoxyribonucleosides degradation II (MetaCyc pathway; reactions matched in BKMS-react)

1. 2'-deoxyadenosine + H2O = 2'-deoxyinosine + NH3
   enzyme: adenosine-phosphate deaminase (EC 3.5.4.17); ATP deaminase (EC 3.5.4.18); adenosine deaminase (EC 3.5.4.4) [Homo sapiens ADA2, ADA, LACC1; Mus musculus Ada, Lacc1; Escherichia coli K-12 add, pgeF]
   note: natural substrates
   ids: KEGG R02556; MetaCyc ADDALT-RXN; SABIO-RK 281; BRENDA BS141041
2. hypoxanthine + alpha-D-deoxyribose 1-phosphate = deoxyinosine + phosphate
   enzyme: purine-nucleoside phosphorylase (EC 2.4.2.1) [Homo sapiens LACC1, PNP; Mus musculus Lacc1, Pnp; Saccharomyces cerevisiae S288C PNP1; Escherichia coli K-12 deoD, pgeF, ppnP, xapA; Bacillus subtilis subsp. subtilis str. 168 deoD, pgeF, punA]; thymidine phosphorylase (EC 2.4.2.4) [Homo sapiens TYMP; Mus musculus Tymp; Escherichia coli K-12 deoA]
   note: natural substrates
   ids: KEGG R02748; MetaCyc DEOXYINOPHOSPHOR-RXN; SABIO-RK 348; BRENDA BS323151
3. deoxyguanosine + phosphate = guanine + alpha-D-deoxyribose 1-phosphate
   enzyme: purine-nucleoside phosphorylase (EC 2.4.2.1) [Homo sapiens LACC1, PNP; Mus musculus Lacc1, Pnp; Saccharomyces cerevisiae S288C PNP1; Escherichia coli K-12 deoD, pgeF, ppnP, xapA; Bacillus subtilis subsp. subtilis str. 168 deoD, pgeF, punA]; guanosine phosphorylase (EC 2.4.2.15); thymidine phosphorylase (EC 2.4.2.4) [Homo sapiens TYMP; Mus musculus Tymp; Escherichia coli K-12 deoA]
   note: natural substrates
   ids: KEGG R01969; MetaCyc DEOXYGUANPHOSPHOR-RXN; SABIO-RK 360; BRENDA BS323156,BS323208
Gene names in square brackets are Swiss-Prot proteins with that EC number.